Multi-methyl-branched acyl-CoA (cpd12444) in ModelSEED biochemistry

formula C26H39N7O17P3RS, charge -4, mass 834.0; SMILES *CCC(C)C(=O)SCCNC(=O)CCNC(=O)[C@H](O)C(C)(C)COP(=O)([O-])OP(=O)([O-])OC[C@H]1O[C@@H](n2cnc3c(N)ncnc32)[C@H](O)[C@@H]1OP(=O)([O-])[O-]

Synonyms: 2-Me-Branched-234-Sat-Fatty-Acyl-CoA; a 2-methyl branched 2,3,4-saturated fatty acyl-CoA; a short-chain 2-methyl fatty acyl-CoA

KEGG C04013; MetaCyc 2-Me-Branched-234-Sat-Fatty-Acyl-CoA, Short-Chain-2-Me-Fatty-Acyl-CoA

Formed in:
- NADPH [inside] + Methylmalonyl-CoA [inside] + Acyl-CoA [outside] <=> NADP [outside] + CoA [outside] + CO2 [inside] + Multi-methyl-branched acyl-CoA [outside] (rxn06877, EC 2.3.1.111)
- NADPH + 4 H+ + Methylmalonyl-CoA + Acyl-CoA <=> H2O + NADP + CoA + CO2 + Multi-methyl-branched acyl-CoA (rxn15528, EC 2.3.1.111)
- NADPH + 4 H+ + L-methylmalonyl-CoA + Acyl-CoA <=> H2O + NADP + CoA + CO2 + Multi-methyl-branched acyl-CoA (rxn15529, EC 2.3.1.111)
- 2 NADPH + 3 H+ + Methylmalonyl-CoA + Acyl-CoA <=> H2O + 2 NADP + CoA + CO2 + Multi-methyl-branched acyl-CoA (rxn39490)
- ATP + CoA + 2-Me-Branched-234-Sat-FA <=> PPi + AMP + Multi-methyl-branched acyl-CoA (rxn41264)
Consumed in:
- Multi-methyl-branched acyl-CoA + ETF-Oxidized <=> ETF-Reduced + a short-chain (2E)-2-methyl-2-enoyl-CoA (rxn57030)
- Multi-methyl-branched acyl-CoA + ETF-Oxidized <=> ETF-Reduced + a (2E)-2-methyl-2-enoyl-CoA (rxn59095)
- Propionyl-CoA + Multi-methyl-branched acyl-CoA <=> CoA + a short-chain 2-methyl-3-oxoacyl-CoA (rxn59121)